Relations of Homo sapiens biotinyl-5'-AMP in Recon X, through Pathway Commons
The pairs below are inferred automatically from reactions and complexes. Any citations are for those, not for the pair itself.

biotinyl-5'-AMP is produced from biotin [PMID 7842009, 12459313].
biotinyl-5'-AMP is used to produce adenosine 5'-monophosphate.